Reaction: UDP + GM2 = UDP-N-acetyl-D-galactosamine + GM3
Not balanced or not checked.
Compounds:
- UDP (MNXM1102130; keggG:G10619)
- GM2 (MNXM727117; keggG:G00109)
- UDP-N-acetyl-D-galactosamine (MNXM730213; keggG:G10611)
- GM3 (MNXM737640; keggG:G00108)

The same reaction in each source database:
- KEGG: UDP-N-acetyl-D-galactosamine + GM3 <=> UDP + GM2

Names: (N-acetylneuraminyl)-galactosylglucosylceramide N-acetylgalactosaminyltransferase
EC numbers: 2.4.1.92 ((N-acetylneuraminyl)-galactosylglucosylceramide N-acetylgalactosaminyltransferase)
Source identifiers: KEGG R05939
MetaNetX MNXR148817
